Organism: Arabidopsis thaliana
EC: 1.14.-.-

Reactions catalysed:
22alpha-Hydroxycampesterol => (22α)-hydroxy-campest-4-en-3-one

Enzyme or complex: Cytochrome P450 90A1 (CYP90A1, UniProt Q42569)